Reaction catalysed:
- (S)-2,3-epoxysqualene = cycloartenol
Rhea reactions: (S)-2,3-epoxysqualene = cycloartenol (RHEA:21308)
Pathways recorded on its proteins:
- Secondary metabolite biosynthesis; terpenoid biosynthesis (2)

Swiss-Prot proteins (12 in 11 organisms):
- Arabidopsis thaliana (Mouse-ear cress): CAS1 (P38605)
- Betula platyphylla (Asian white birch): CASBPX1 (Q8W3Z4), CASBPX2 (Q8W3Z3)
- Cucurbita pepo (Vegetable marrow) (Summer squash): CPX (Q6BE25)
- Dictyostelium discoideum (Social amoeba): cas1 (Q55D85)
- Glycyrrhiza glabra (Licorice): GgCAS1 (Q9SXV6)
- Kalanchoe daigremontiana (Devil's backbone) (Bryophyllum daigremontianum): E2IUB0
- Luffa aegyptiaca (Sponge gourd) (Luffa cylindrica): CAS1 (Q9SLP9)
- Lycopodium clavatum (Stag's-horn clubmoss): LCA (A0A125SXN3)
- Oryza sativa subsp. japonica (Rice): Os02g0139700 (Q6Z2X6)
- Panax ginseng (Korean ginseng): OSCPNX1 (O82139)
- Ricinus communis (Castor bean): Q2XPU6

This is EC 5.4.99.8, cycloartenol synthase.
Other names: 2,3-epoxysqualene--cycloartenol cyclase
Class: Isomerases (EC 5.-.-.-) > Intramolecular transferases (EC 5.4.-.-) > Transferring other groups (EC 5.4.99.-)
